MNXR156922: Exchange of MetAsntyr

Reaction: Methionyl-Asparaginyl-Tyrosine (MNXM744794) [side 1] = Methionyl-Asparaginyl-Tyrosine (MNXM744794) [side 2]
Mass and charge balanced. Transport between compartments.
Compounds:
- Methionyl-Asparaginyl-Tyrosine (MNXM744794; biggM:metasntyr), C18H26N4O6S, charge 0, SMILES CSCC[C@@H](N)C(=O)N[C@@H](CC(N)=O)C(=O)N[C@H](CC1=CC=C(O)C=C1)C(=O)O

The same reaction in each source database:
- BiGG EX_metasntyr_e (Exchange of MetAsntyr): Methionyl-Asparaginyl-Tyrosine [model boundary] = Methionyl-Asparaginyl-Tyrosine [extracellular]
